Reactions with no subsystem in Escherichia coli str. K-12 substr. W3110
Subsystem of iY75_1357, a genome-scale metabolic model of Escherichia coli str. K-12 substr. W3110. It holds 4 reactions and 3 genes.

1. Lysine 2,3-aminomutase (LYSAM), EC 5.4.3.2
   L-Lysine -> (3S)-3,6-Diaminohexanoate  (cytosol)
   Genes: Y7U_RS21570

2. URFGTT, EC 2.1.1.163, 2.1.1.201
   2-Octaprenyl-6-methoxy-1,4-benzoquinone + S-Adenosyl-L-methionine -> 2-Octaprenyl-3-methyl-6-methoxy-1,4-benzoquinone + S-Adenosyl-L-homocysteine + H+  (cytosol)
   Genes: ubiE [Y7U_RS17890]

3. S-adenosylmethione:2-demethylmenaquinone methyltransferase (AMMQT8_2)
   2-Demethylmenaquinone 8 + S-Adenosyl-L-methionine -> S-Adenosyl-L-homocysteine + H+ + Menaquinone 8  (cytosol)
   Genes: ubiE [Y7U_RS17890]

4. (S)-Malate:(acceptor) oxidoreductase (DMALRED), EC 1.1.5.4
   FAD + L-Malate -> FADH2 + Oxaloacetate  (cytosol)
   Genes: Y7U_RS11550